Low agonist sensitivity (CHRNA2)3:(CHRNB2)2 nAChR activated by nicotine. (Human)
GO-CAM causal activity model. Organism: Homo sapiens.
Gene products: CHRNA2, CHRNB2

Activities:
1. acetylcholine-gated monoatomic cation-selective channel activity, enabled by acetylcholine-gated channel complex (made of CHRNA2, CHRNB2) [direct assay: PMID 24467848]
   cation (located in extracellular region) => cation (located in cytoplasm) [PMID 24467848]
   occurs in: synapse [PMID 24467848]
   part of: acetylcholine receptor signaling pathway [PMID 24467848]
   small-molecule activator (+): nicotine